Caption: Potential mechanisms by which one carbon metabolism influences early development. Maternal intake of one carbon (1C) nutrients may affect the status of 1C nutrients in the fetus, thereby influencing biosynthesis of nucleic acids, proteins, and lipids and epigenetic regulation, eventually affecting cellular growth and metabolism. Maternal 1C nutrient status may also exert its influence via the placenta by modifying the mTOR pathway activity and subsequently affecting macronutrient transport to the fetus, as well as altering placental epigenetic marks, resulting in secondary epigenetic changes in pathways that regulate growth and stress response in the fetus. These alterations in placental functions by 1C nutrients eventually affect fetal growth and metabolism. Taken together, maternal one carbon metabolism programs developmental and metabolic pathways early in life, thereby exerting lasting impacts on functional outcomes such as neurocognitive development, body size and cardiometabolic differences. CH3: methyl group; CRH, corticotropin-releasing hormone; FATP, fatty acid transport protein; GLUT, glucose transporter; IGF2, insulin-like growth factor 2; mTOR, the mechanistic target of rapamycin; SAM, S-adenosylmethionine; SNAT, sodium-coupled neutral amino acid transporter
Paper: One Carbon Metabolism and Early Development: A Diet-Dependent Destiny. Hunter W. Korsmo, et al. Trends Endocrinol Metab. ;32(8):579-593. PMC8282711, F2
Pathway figure: One Carbon Metabolism and Early Development: A Diet-Dependent Destiny
